Reaction: H2O + Ubiquitin-AFC <-> Ubiquitin + 7-Amino-4-trifluoro-methylcoumarin (SABIO-RK)

Middle East respiratory syndrome-related coronavirus: ubiquitinyl hydrolase 1 (EC 3.4.19.12), rep (K9N7C7), 1a (K9N638). Source: Disulfiram can inhibit MERS and SARS coronavirus papain-like proteases via different modes (PMID 29289665).
  - H2O + Ubiquitin-AFC => 7-Amino-4-trifluoro-methylcoumarin + Ubiquitin; inhibited by Disulfaram
Porcine epidemic diarrhea virus: ubiquitinyl hydrolase 1 (EC 3.4.19.12), V5W8W2. Source: Porcine epidemic diarrhea virus papain-like protease 2 can be noncompetitively inhibited by 6-thioguanine (PMID 30138642).
  - H2O + Ubiquitin-AFC => Ubiquitin + 7-Amino-4-trifluoro-methylcoumarin; inhibited by Thioguanine
  - Ubiquitin-AFC + H2O => 7-Amino-4-trifluoro-methylcoumarin + Ubiquitin; inhibited by 6-Mercaptopurine
SARS coronavirus: ubiquitinyl hydrolase 1 (EC 3.4.19.12), rep (P0C6X7), 1a (P0C6U8). Source: Disulfiram can inhibit MERS and SARS coronavirus papain-like proteases via different modes (PMID 29289665).
  - Ubiquitin-AFC + H2O => 7-Amino-4-trifluoro-methylcoumarin + Ubiquitin; inhibited by Disulfaram